malonyl-[acyl-carrier protein]:L-glutamine amido-ligase (AMP-forming)
KEGG reaction R11515

Equation:
ATP + Malonyl-[acyl-carrier protein] + L-Glutamine + H2O <=> AMP + Diphosphate + Malonamoyl-[acyl-carrier protein] + L-Glutamate

Compounds:
  H2O (C00001, H2O)
  ATP (C00002, C10H16N5O13P3)
  Diphosphate (C00013, H4P2O7)
  AMP (C00020, C10H14N5O7P)
  L-Glutamate (C00025, C5H9NO4)
  L-Glutamine (C00064, C5H10N2O3)
  Malonyl-[acyl-carrier protein] (C01209, C3H3O3SR)
  Malonamoyl-[acyl-carrier protein] (C21430, C3H4NO2SR)

Substrate-product pairs:
  L-Glutamate / L-Glutamine (RC00010)
  Malonyl-[acyl-carrier protein] / Malonamoyl-[acyl-carrier protein] (RC00010)

Pathways:
  Tetracycline biosynthesis (map00253)
  Biosynthesis of secondary metabolites (map01110)

Enzymes:
  (EC 6.3.5.-)

Orthologs:
  amidotransferase (oxyD, K14244)

Comment:
  The substrate of OxyD can be either malonyl-CoA (see R09195) or malonyl-ACP.
